RAS/RAF/MEK/ERK pathway and mechanisms of resistance to BRAF inhibition
Genomic diversity of colorectal cancer: Changing landscape and emerging targets. Daniel H Ahn, et al. World J Gastroenterol. 2016 Jul 7;22(25):5668-5677. PMC4932204, F1

RAS/RAF/MEK/ERK pathway and mechanisms of resistance to BRAF inhibition. The figure above shows the MAPK pathway and the compensatory feedback loop activation (arrow) despite BRAF inhibition, resulting in the upstream reactivation of the MAPK pathway.

Candidate Homo sapiens genes, from OCR of the figure and alias matching: BRAF, ARAF, MAPK1, MAPK3, RAF1, HRAS, MAP2K1, MAP2K2, NRAS, KRAS
